# lysozym
Organism: Homo sapiens
Source: HGNC, functional category of intercellular communication
Parent category: secreted enyzme

Members (10):
1. LALBA, LYG1, LYG2, LYZ, LYZL1, LYZL2, LYZL4, LYZL6, SPACA3, SPACA5B